5-HT6 receptor recruitment of mTOR as a mechanism for perturbed cognition in schizophrenia
5-HT6 receptor recruitment of mTOR as a mechanism for perturbed cognition in schizophrenia. Julie Meffre, et al. EMBO Mol Med. 2012 Oct;4(10):1043-1056. PMC3491835, F7

The 5-HT6 receptor physically interacts with proteins of the mTOR pathway, including mTOR itself and Raptor, which with GβL constitute the rapamycin-sensitive mTOR complex 1 (mTORC1). This interaction, together with the canonical class I PI3K/Akt/Rheb pathway, contributes to 5-HT6 receptor-elicited mTOR signalling, which underlies the cognitive deficits observed in two developmental models of schizophrenia, neonatal treatment with phencyclidine and post-weaning social isolation.

Automatic matches of the figure's words to Homo sapiens gene names (unchecked): MTOR, TSC2, RHEB, TSC1
